ECM: To Scaffold, or Not to Scaffold, That Is the Question
The ECM: To Scaffold, or Not to Scaffold, That Is the Question. Jonard Corpuz Valdoz, et al. Int J Mol Sci. 2021 Dec;22(23):12690. PMC8657545, F2

ECM–integrin signaling. The most established transduction pathway for ECM interactions to the cell is through integrin signaling. (a) During cell detachment, activation of ROCK signaling leads to anoikis []. Thus, inhibition of ROCK has been beneficial in tissue engineering to prevent cell death during cell dissociation, especially in stem cells []. (b) Integrin signaling not only prevents cell death but also activates a plethora of signaling cascades in the cell [,,,]. Some of the downstream effects of integrin–ECM interactions include cell cycle progression leading to cell survival and proliferation, promotion of cell polarity, migration, adhesion, and transcriptional control of key pro-angiogenic factors (such as VEGF).

Possible Homo sapiens genes, matched automatically to the figure's text: RHO, JUN, SRC, VEGFA, PTK2, RHOD, RHOA, RHOB, RHOC, ROCK1, ROCK2, ACTA1, ACTA2, ACTB, ACTC1, ACTG1, ACTG2, MAPK8, MAPK9, MAPK10, FGR, FYN, YES1, VEGFB, VEGFC, VEGFD, PGF
